Relations of Homo sapiens SEC22B in Comparative Toxicogenomics Database, through Pathway Commons
This database curates links between chemicals and genes. Its gene-to-gene pairs are inferred by rule, often only because both genes are linked to the same chemical, so the cited papers may not show a direct effect.

SEC22B has its expression controlled by FGF2 [PMID 37664457]; INS [PMID 28628672].
SEC22B is affected by 2,2',4,4'-Tetrabromodiphenyl ether [PMID 31675489]; 2,4-dibromophenyl 2,4,6-tribromophenyl ether [PMID 31675489]; 3-isobutyl-1-methyl-7H-xanthine [PMID 28628672]; Bisphenol B [PMID 34186270]; FR900359 [PMID 37730182]; Lactic Acid [PMID 30851411]; Resveratrol [PMID 23557933]; Selenium [PMID 19244175]; aflatoxin B1 [PMID 27153756]; all-trans-retinoic acid [PMID 33167477]; aristolochic acid A [PMID 33212167]; benzo[a]pyrene diol epoxide I [PMID 20382639]; bisphenol A [PMID 34186270, 37567409]; bisphenol F [PMID 28628672, 34186270]; cadmium atom [PMID 35301059]; caffeine [PMID 35688186]; cyclosporin A [PMID 20106945, 27989131]; decabromodiphenyl ether [PMID 31675489]; dexamethasone [PMID 28628672]; dicrotophos [PMID 28302478]; diethylstilbestrol [PMID 36621641]; doxorubicin [PMID 16404146]; hexadecanoic acid [PMID 28073184]; indometacin [PMID 28628672]; ivermectin [PMID 32959892].
SEC22B is affected by methylmercury chloride [PMID 28001369]; pinosylvin [PMID 23333577]; ribonucleotide.